SARS-CoV-2 Genome Replication and Transcription

Organism: Homo sapiens
Source: Reactome R-HSA-9694682

This COVID-19 pathway has been created by a combination of computational inference from SARS-CoV-1 data (https://reactome.org/documentation/inferred-events) and manual curation, as described in the summation for the overall SARS-CoV-2 infection pathway. Specifically, binding of the replication-transcription complex (RTC) to the RNA template and the polymerase activity of nsp12 (Hillen et al. 2020, Wang et al. 2020, Yin et al. 2020), helicase activity of nsp13 (Chen et al. 2020, Ji et al. 2020, Shu et al. 2020), capping activity of nsp16 (Viswanathan et al. 2020), and polyadenylation of SARS-CoV-2 genomic RNA and transcripts (Kim et al. 2020, Ravindra et al. 2020) have been studied directly, and the remaining steps have been inferred from previous studies in SARS-CoV-1 and related coronaviruses.
Using the genomic RNA as a template, the coronavirus replicase synthesizes full-length negative-sense antigenome, which in turn serves as a template for the synthesis of new genomic RNA (Masters 2006). The polymerase can also switch template during discontinuous transcription of the genome at specific sites called transcription-regulated sequences, thereby producing a 5'-nested set of negative-sense sgRNAs, which are used as templates for the synthesis of a 3'-nested set of positive-sense sgRNAs (Masters 2006). Although genome replication/transcription is mainly mediated by the viral replicase and confines in the RTC, the involvement of various additional viral and host factors has been implicated. For instance, coronavirus N protein is known to serve as an RNA chaperone and facilitate template switching (Zúñiga et al. 2007, Zúñiga et al. 2010). Importantly, the N protein of SARS-CoV-1 and mouse hepatitis virus (MHV-JHM) is also phosphorylated by the host glycogen synthase kinase 3 (GSK3), and inhibition of GSK3 was shown to inhibit viral replication in Vero E6 cells infected with SARS-CoV-1 (Wu et al. 2009). Additionally, GSK3-mediated phosphorylation of the MHV-JHM N protein recruits an RNA-binding protein DEAD-box helicase 1 (DDX1), which facilitates template read-through, favoring the synthesis of genomic RNA and longer sgRNAs (Wu et al. 2014). Another RNA-binding protein called heterogeneous nuclear ribonucleoprotein A1 (hnRNPA1) can also bind tightly to SARS-CoV-1 N protein and potentially regulate viral RNA synthesis (Luo et al. 2005). Host RNA-binding proteins could also bind directly to untranslated regions (UTRs) of the coronavirus genome to modulate replication/transcription, such as zinc finger CCHC-type and RNA-binding motif 1 (ZCRB1) binding to the 5-UTR of IBV (Tan et al. 2012), mitochondrial aconitase binding to the 3' UTR of MHV (Nanda and Leibowitz 2001), and poly(A)-binding protein (PABP) to the poly(A) tail of bovine coronavirus (Spagnolo and Hogue 2000). For review, please refer to Snijder et al. 2016 and Fung and Liu 2019.
Evidence (PubMed): 32358203, 19955314, 32484220, 32526208, 32438371, 32330414, 15862300, 32783916, 16979208, 32500504, 32511382, 11774532, 19106108, 10799579, 16877062, 27712628, 25299332, 31226023, 32709886, 22362731

Part of: Early SARS-CoV-2 Infection Events
Contains the pathways:
- Replication of the SARS-CoV-2 genome
- Transcription of SARS-CoV-2 sgRNAs

Participating genes (sub-pathways included) (4): DDX5, RB1, VHL, ZCRB1
Severe acute respiratory syndrome coronavirus 2 genes: MN908947.3, N, ORF1ab, rep